Sodium ethasulfate (USAN)
KEGG drug D05858
Also called: Sodium etasulfate (INN)

## Properties
* Formula: C8H17O4S. Na
* Exact mass: 232.0745
* Mol weight: 232.28

## Efficacy
* Detergent

## Cross-references
* CAS: 126-92-1
* PubChem: 47207519
* LigandBox: D05858
* NIKKAJI: J57.770G
